L-proline biosynthesis in Thermotoga petrophila (strain ATCC BAA-488 / DSM 13995 / JCM 10881 / RKU-1)

Class: Amino-acid biosynthesis

Sub-pathway: L-glutamate 5-semialdehyde from L-glutamate
Step 2 of 2: Gamma-glutamyl phosphate reductase, gene proA (Tpet_0619), UniProt A5IKB6, EC 1.2.1.41
  L-glutamate 5-semialdehyde + phosphate + NADP(+) = L-glutamyl 5-phosphate + NADPH + H(+) [RHEA:19541]
  Location: Cytoplasm
  Function: Catalyzes the NADPH-dependent reduction of L-glutamate 5-phosphate into L-glutamate 5-semialdehyde and phosphate. The product spontaneously undergoes cyclization to form 1-pyrroline-5-carboxylate.
  Evidence for the pathway: by sequence model
